Text mining of the figure suggests these Homo sapiens genes: GET4, GET3, GET1

Caption: Aside from the interaction of TMDs with Get3, we have no molecular information on modes of binding between proteins in this pathway. Schematic representations should therefore be interpreted as binding events between the pictured proteins rather than specific regions thereof. Potential nucleotide binding/hydrolysis steps are indicated; a detailed description of the possible ways in which the nucleotide cycle couples to TA-protein insertion into membranes can be found in the body of the text.
Paper: Structures of Get3, Get4, and Get5 Provide New Models for TA Membrane Protein Targeting. Peter J. Simpson, et al. Structure. ;18(8):897-902. PMC3557799, F3
Pathway figure: Structures of Get3, Get4, and Get5 Provide New Models for TA Membrane Protein Targeting
